Relations of Homo sapiens CAMLG in Comparative Toxicogenomics Database, through Pathway Commons
Pathway Commons computed the links between genes from records about chemicals. Many just mean that two genes share a chemical or a treatment in the cited papers.

CAMLG has its state changed by ABCB1 [PMID 25728017, 28903495]; ALAD [PMID 16341691, 19515364, 20510440, 28903495, 30025905, 30081045]; ALDH2 [PMID 28212632, 28903495]; BACH1 [PMID 28903495, 36096218]; GCLM [PMID 25728017, 28903495]; GSTT1 [PMID 25728017, 28903495]; HECTD4 [PMID 28212632, 28903495]; MT2A [PMID 22005883, 28903495]; MYL2 [PMID 28212632, 28903495]; SLC11A2 [PMID 25483413, 28903495]; SLC4A7 [PMID 17687451, 28903495]; STIM1 [PMID 24953315, 28903495]; TRPC1 [PMID 24953315, 28903495]; VDR [PMID 19515364, 20692022, 23433214, 28903495].
CAMLG is affected by (-)-epigallocatechin 3-gallate [PMID 22079256]; 2,3,7,8-tetrachlorodibenzodioxine [PMID 11007951]; 5-aza-2'-deoxycytidine [PMID 23300844]; Lactic Acid [PMID 30851411]; all-trans-retinoic acid [PMID 33167477]; aristolochic acid A [PMID 33212167]; benzo[a]pyrene [PMID 27901495]; butanal [PMID 26079696]; cadmium atom [PMID 35301059]; chloropicrin [PMID 26352163]; cisplatin [PMID 23300844]; cobalt dichloride [PMID 19376846]; cycloheximide [PMID 11007951]; cyclosporin A [PMID 20106945, 25562108, 27989131]; dicrotophos [PMID 28302478]; disodium selenite [PMID 18175754]; hydralazine [PMID 17183730]; lead(0) [PMID 28903495]; pentanal [PMID 26079696]; potassium chromate [PMID 22079256]; sunitinib [PMID 31533062]; urethane [PMID 28818685]; valproic acid [PMID 17183730, 23179753, 25979313, 29154799].